Organism: Homo sapiens
Source: CORUM
Cell line: K562 cells
Purification: anti tag coimmunoprecipitation
Reference: PMID 21822215

Subunits (3):
- ELOB (elongin B): Elongin-B
- ELOC (elongin C): Elongin-C
- PRAME (PRAME nuclear receptor transcriptional regulator): Melanoma antigen preferentially expressed in tumors

Complex: PRAME-ElonginBC ubiquitin ligase
Functions: chromatin binding; nucleus; protein ubiquitination
